MNXR176815: RXN-4466.c

Reaction: NADH + alpha,omega-dicarboxylic acid = an omega-oxo fatty acid + NAD(+) + H2O
Not balanced or not checked.
Compounds:
- NADH (MNXM10; chebi:57945), C21H27N7O14P2, charge -2, SMILES NC(=O)C1=CN([C@@H]2O[C@H](COP(=O)([O-])OP(=O)([O-])OC[C@H]3O[C@@H](N4C=NC5=C4N=CN=C5N)[C@H](O)[C@@H]3O)[C@@H](O)[C@H]2O)C=CC1
- alpha,omega-dicarboxylic acid (MNXM735804; chebi:28383), C3H4O4, charge 0, SMILES O=C(O)CC(=O)O
- an omega-oxo fatty acid (MNXM12528; chebi:76309), C2HO3*, charge -1, SMILES O=C[*]C(=O)[O-]
- NAD(+) (MNXM8; chebi:57540), C21H26N7O14P2, charge -1, SMILES NC(=O)C1=CC=C[N+]([C@@H]2O[C@H](COP(=O)([O-])OP(=O)([O-])OC[C@H]3O[C@@H](N4C=NC5=C4N=CN=C5N)[C@H](O)[C@@H]3O)[C@@H](O)[C@H]2O)=C1
- H2O (WATER; mnx:WATER), H2O, charge 0, SMILES [H]O[H]

The same reaction in each source database:
- ModelSEED rxn23950 (RXN-4466.c): H2O + NAD + OMEGA-ALDEHYDE-FATTY-ACID = NADH + dicarboxylate
